A KEGG ortholog group

## Functional classification
KEGG Orthology (KO) > Not Included in Pathway or Brite > Unclassified: genetic information processing > Viral proteins

The ortholog described above: Demerecviridae HNH endonuclease
KEGG ortholog K27400
